Text mining of the figure suggests these Homo sapiens genes: CDK14, ASB9, CEMIP, SOHLH2, DAZL, DUSP6, ALPP, HPDL, MVP, SPANXD, CADPS, MAGEA2B, HGD, VIM, ALPL, PALLD, ABCC2, TMEM200A, SSPN, DIO3, THSD4, KIFAP3, HSPB3, FCGBP, TFF3, IGF2, TMPRSS3, IGFBP2, PF4, CD68, SERPINB2, NTS, TGFBI, APBB2, POTEE, FYN, NRXN3, CASK, MYLK, CD200

Caption: Protein-protein interaction (PPI) network of differentially expressed genes (DEGs). (a) Upregulated genes and (b) downregulated genes. PPI pairs were imported into Cytoscape software as described in Methods. Red nodes represent upregulated genes while green nodes represent downregulated genes. The lines represent the interactive relationship between nodes. The highlighted DEGs represent a degree of ≥2.
Paper: Identification of Novel miRNAs, Targeting Genes, Signaling Pathway, and the Small Molecule for Overcoming Oxaliplatin Resistance of Metastatic Colorectal Cancer. Md Misbah, et al. Biomed Res Int. 2022;2022:3825760. PMC9526582, F2
Pathway figure: Identification of Novel miRNAs, Targeting Genes, Signaling Pathway, and the Small Molecule for Overcoming Oxaliplatin Resistance of Metastatic Colorectal Cancer
